Organism: Ralstonia nicotianae (strain ATCC BAA-1114 / GMI1000) (Ralstonia solanacearum)

Sub-pathway: 2-hydroxy-3-oxobutyl phosphate from D-ribulose 5-phosphate
Step 1 of 1: 3,4-dihydroxy-2-butanone 4-phosphate synthase, gene ribB (RSp1191), UniProt Q8XQN1, EC 4.1.99.12
  D-ribulose 5-phosphate = (2S)-2-hydroxy-3-oxobutyl phosphate + formate + H(+) [RHEA:18457]
  Cofactors: Mg(2+), Mn(2+)
  Function: Catalyzes the conversion of D-ribulose 5-phosphate to formate and 3,4-dihydroxy-2-butanone 4-phosphate.
  Evidence for the pathway: by sequence model

Sub-pathway: riboflavin from 2-hydroxy-3-oxobutyl phosphate and 5-amino-6-(D-ribitylamino)uracil
Step 1 of 2: 6,7-dimethyl-8-ribityllumazine synthase, gene ribH (RSc0712), UniProt Q8Y1H8, EC 2.5.1.78
  (2S)-2-hydroxy-3-oxobutyl phosphate + 5-amino-6-(D-ribitylamino)uracil = 6,7-dimethyl-8-(1-D-ribityl)lumazine + phosphate + 2 H2O + H(+) [RHEA:26152]
  Evidence for the pathway: by sequence model

Pathway: riboflavin biosynthesis (cofactor biosynthesis) in Ralstonia nicotianae (strain ATCC BAA-1114 / GMI1000) (Ralstonia solanacearum).
